Pathway: tricarboxylic acid cycle
Organism: Staphylococcus aureus (strain MSSA476)

Class: Carbohydrate metabolism

Sub-pathway: (S)-malate from fumarate
Step 1 of 1: Fumarate hydratase class II, gene fumC (SAS1772), UniProt Q6G884, EC 4.2.1.2
  (S)-malate = fumarate + H2O [RHEA:12460]
  Location: Cytoplasm
  Evidence for the pathway: by sequence model

Sub-pathway: oxaloacetate from (S)-malate (quinone route)
Step 1 of 1: Probable malate:quinone oxidoreductase 2, gene mqo (SAS2492), UniProt Q6G669, EC 1.1.5.4
  (S)-malate + a quinone = a quinol + oxaloacetate [RHEA:46012]
  Cofactors: FAD
  Evidence for the pathway: by sequence model
Step 1 of 1: Probable malate:quinone oxidoreductase 1, gene mqo1 (SAS2256), UniProt Q6G6V5, EC 1.1.5.4
  (S)-malate + a quinone = a quinol + oxaloacetate [RHEA:46012]
  Cofactors: FAD
  Evidence for the pathway: by sequence model

Sub-pathway: isocitrate from oxaloacetate
Step 2 of 2: Aconitate hydratase A, gene acnA (SAS1289), UniProt Q6G9K9, EC 4.2.1.3, 4.2.1.99
  citrate = D-threo-isocitrate [RHEA:10336]
  (2S,3R)-3-hydroxybutane-1,2,3-tricarboxylate = 2-methyl-cis-aconitate + H2O [RHEA:17941]
  Cofactors: [4Fe-4S] cluster
  Function: Involved in the catabolism of short chain fatty acids (SCFA) via the tricarboxylic acid (TCA)(acetyl degradation route) and probably the 2-methylcitrate cycle I (propionate degradation route). Catalyzes the reversible isomerization of citrate to isocitrate via cis-aconitate. Could catalyze the hydration of 2-methyl-cis-aconitate to yield (2R,3S)-2-methylisocitrate. The apo form of AcnA functions as a RNA-binding regulatory protein.
  Evidence for the pathway: by similarity

Sub-pathway: succinate from succinyl-CoA (ligase route)
Step 1 of 1: Succinate--CoA ligase [ADP-forming] subunit beta, gene sucC (SAS1179), UniProt Q6G9W8, EC 6.2.1.5
  succinyl-CoA + ADP + phosphate => succinate + ATP + CoA [RHEA:17661]
  succinyl-CoA + GDP + phosphate => GTP + succinate + CoA [RHEA:22120]
  Cofactors: Mg(2+)
  Function: Succinyl-CoA synthetase functions in the citric acid cycle (TCA), coupling the hydrolysis of succinyl-CoA to the synthesis of either ATP or GTP and thus represents the only step of substrate-level phosphorylation in the TCA. The beta subunit provides nucleotide specificity of the enzyme and binds the substrate succinate, while the binding sites for coenzyme A and phosphate are found in the alpha subunit.
  Evidence for the pathway: by sequence model
Step 1 of 1: Succinate--CoA ligase [ADP-forming] subunit alpha, gene sucD (SAS1180), UniProt Q6G9W7, EC 6.2.1.5
  succinyl-CoA + ADP + phosphate => succinate + ATP + CoA [RHEA:17661]
  succinyl-CoA + GDP + phosphate => GTP + succinate + CoA [RHEA:22120]
  Function: Succinyl-CoA synthetase functions in the citric acid cycle (TCA), coupling the hydrolysis of succinyl-CoA to the synthesis of either ATP or GTP and thus represents the only step of substrate-level phosphorylation in the TCA. The alpha subunit of the enzyme binds the substrates coenzyme A and phosphate, while succinate binding and nucleotide specificity is provided by the beta subunit.
  Evidence for the pathway: by sequence model
